Glutamine is a substrate for glycosylation and CA19-9 biosynthesis through hexosamine biosynthetic pathway in pancreatic cancer
Glutamine is a substrate for glycosylation and CA19-9 biosynthesis through hexosamine biosynthetic pathway in pancreatic cancer. Chen Liu, et al. Discov Oncol. 2023 Dec;14:20. PMC9935803, F3

Metabolic flux of glutamine in pancreatic cancer cells. A Main flow includes CA19-9 biosynthesis/glycosylation, collagen/stroma, TCA cycle, cell division, and ROS reaction detected by isotope tracing untargeted metabolomics using UHPLC-MS. Three replicates per condition. The double arrow represents multiple reactions using [U-13C]-L-glutamine or [U-15N]-L-glutamine as tracers. Blue circle, [U-13C]-L-glutamine; red circle, [U-15N]-L-glutamine. Red indicates metabolites have been traced by isotope. UHPLC-MS, ultrahigh performance liquid chromatography coupled with tandem Q-Exactive Orbitrap mass spectrometer. α-KG, α-ketoglutarate; TCA cycle, tricarboxylic acid cycle; ROS, reactive oxygen species; CA19-9, sialyl Lewis a; UMP, uridine monophosphate; UDP, uridine 5’-diphosphate; UTP, uridine 5’-triphosphate; ADP, adenosine 5’-diphosphate; ATP, adenosine 5’-triphosphate; AMP, adenosine 5’-monophosphate; CMP, cytidine-5’-monophosphate; GMP, guanosine 5’-phosphate; GlcNAc-6P, N-acetylglucosamine-6-phosphate; GlcNAc-1P, N-acetylglucosamine-1-phosphate; UDP-GlcNAc, UDP-N-acetylglucosamine; UDP-GalNAc UDP-N-acetyl-D-galactosamine, fructose-6P, fructose 6-phosphate, GSH reduced glutathione, GSSG glutathione disulfide

Candidate Homo sapiens genes, from OCR of the figure and alias matching: APRT, MFAP1, WDTC1, ATP8A2, COL6A1, COL6A2, COL6A3, COL6A5, COL6A6, COL7A1, COL8A1, COL8A2, COL9A1, COL9A2, COL9A3, COL10A1, COL11A1, COL11A2, COL12A1, COL13A1, COL14A1, COL15A1, COL16A1, COL17A1, COL18A1, COL19A1, COL20A1, COL21A1, COL22A1, COL23A1, COL24A1, COL25A1, COL26A1, COL27A1, COL28A1, COL1A1, COL1A2, COL4A1, COL4A2, COL4A3, COL4A4, COL4A5, COL4A6, COL5A1, COL5A2, COL5A3, NT5C2, MATN1
